Caption: In the cartoon, the rodent malaria parasites P. berghei and P. yoelii, which are experimental but not natural pathogens of A. gambiae, exemplify a class of pathogens whose development in the host is inhibited by an APL1C-dependent mechanism. The “C-like” class of pathogens against which APL1C protects should include other unknown natural A. gambiae pathogens. The APL1C pathway is depicted superimposed on the Toll pathway because the Cactus/Rel1 module regulates levels of APL1C transcript and protein , but the presumptive extracellular signals that elicit APL1C protection are unknown, as are the immune receptors and the signalling intermediates except Cactus/Rel1. P. falciparum protection is mediated also by unknown immune receptors and signalling intermediates, and is shown superimposed on the Imd pathway because part of the Rel2 signaling module is involved. Specifically, the short Rel2 isoform, Rel2-S, which contains the Rel-homology domain (RHD) is required for host protection against P. falciparum infection and for APL1A gene expression. In contrast, the long Rel2 isoform, Rel2-F, does not influence protection against P. falciparum or APL1A transcript levels, and thus is depicted as a functionally unrelated shunt from the APL1A-terminated pathway.
Paper: Fine Pathogen Discrimination within the APL1 Gene Family Protects Anopheles gambiae against Human and Rodent Malaria Species. Christian Mitri, et al. PLoS Pathog. 2009 Sep;5(9):e1000576. PMC2734057, F6
Pathway figure: Fine Pathogen Discrimination within the APL1 Gene Family Protects Anopheles gambiae against Human and Rodent Malaria Species
